Reaction: 1,2-Diacyl-sn-glycerol(16:1(9Z)/20:5(5Z,8Z,11Z,14Z,17Z)) + Phosphatidylethanolamine(18:1(9Z)/16:0) = Triacylglycerol (16:1(9Z)/20:5(5Z,8Z,11Z,14Z,17Z)/16:0) + 1-Oleoylglycerophosphoethanolamine (Delta 9)
Not balanced or not checked.

The same reaction in each source database:
- BiGG: 1-Acyl-sn-glycero-3-phosphoethanolamine (n-C18:1) + Triacylglycerol (16:1(9Z)/20:5(5Z,8Z,11Z,14Z,17Z)/16:0) = 1,2-Diacyl-sn-glycerol(16:1(9Z)/20:5(5Z,8Z,11Z,14Z,17Z)) + Phosphatidylethanolamine(18:1(9Z)/16:0)

Names: Phospholipid: diacylglycerol acyltransferase (16:1(9Z)/20:5(5Z,8Z,11Z,14Z,17Z)/16:0)

Source identifiers: BiGG PLDAGAT_HDE_EPA_PALM_PE_13_c
MetaNetX MNXR161351
